One subsystem of iSB619, a genome-scale metabolic model of Staphylococcus aureus subsp. aureus N315: 1 reaction and 1 gene.

1. N-acetyl-g-glutamyl-phosphate reductase, EC 1.2.1.38
   N-Acetyl-L-glutamate 5-semialdehyde + Nicotinamide adenine dinucleotide phosphate + Phosphate <-> N-Acetyl-L-glutamyl 5-phosphate + H+ + Nicotinamide adenine dinucleotide phosphate - reduced  (cytosol)
   Genes: argC [SA_RS01065]
   Rhea 21590, 21591; KEGG R03443; MetaNetX MNXR95530

Subsystem: Urea Cycle